# hsa-miR-378b

Organism: Homo sapiens
Source: DIANA-TarBase

Experimentally supported targets (13):
CCNI2, ING3, UBN2, NR3C1, DEPDC5, C2orf72, OGT, DIPK2A, SECISBP2L, SSH2, RBM26, GLS, OTULIN
